ITGA2B
Organism: Homo sapiens
Protein name: Integrin alpha-IIb

Ligands in cell-cell communication lists:
F2 (Prothrombin): listed by CellTalkDB, Cellinker (via LIANA), EMBRACE (via LIANA), LIANA consensus, LRdb, NicheNet v1, NicheNet v2, OmniPath ligrecextra, Qiao 2014, Ramilowski 2015, connectomeDB2020, iTALK; secreted ligand; literature supported; predicted; PMID 11487023
FGA (Fibrinogen alpha chain): listed by CellTalkDB, Cellinker (via LIANA), ConnectomeDB2025, LIANA consensus, LRdb, NicheNet v1, NicheNet v2, OmniPath ligrecextra, Ramilowski 2015, connectomeDB2020, iTALK; secreted ligand; inferred from the human pair; literature supported; predicted; PMID 11460491, 15031111, 23551977, 11011154
FN1 (Fibronectin): listed by CellTalkDB, ConnectomeDB2025, EMBRACE (via LIANA), HPMR (via LIANA), LRdb, NicheNet v1, NicheNet v2, OmniPath ligrecextra, Ramilowski 2015, connectomeDB2020, iTALK; secreted ligand; literature supported; stimulation; PMID 8663002, 15031111, 26631735
ICAM4 (Intercellular adhesion molecule 4): listed by CellTalkDB, Cellinker (via LIANA), ConnectomeDB2025, LIANA consensus, LRdb, NicheNet v1, NicheNet v2, OmniPath ligrecextra, Ramilowski 2015, connectomeDB2020, iTALK; plasma membrane ligand; inferred from the human pair; literature supported; stimulation; PMID 15355350, 12477717
COL2A1 (Collagen alpha-1(II) chain): listed by CellTalkDB, Cellinker (via LIANA), EMBRACE (via LIANA), LIANA consensus, LRdb, NicheNet v1, NicheNet v2, OmniPath ligrecextra, Ramilowski 2015, iTALK; literature supported; predicted; stimulation; PMID 10772239, 7520045
FGB (Fibrinogen beta chain): listed by CellTalkDB, Cellinker (via LIANA), ConnectomeDB2025, LIANA consensus, LRdb, NicheNet v2, OmniPath ligrecextra, Ramilowski 2015, connectomeDB2020, iTALK; secreted ligand; inferred from the human pair; literature supported; PMID 2018974, 15031111, 23551977, 26631735
FGG (Fibrinogen gamma chain): listed by CellTalkDB, Cellinker (via LIANA), ConnectomeDB2025, LIANA consensus, LRdb, NicheNet v2, OmniPath ligrecextra, Ramilowski 2015, connectomeDB2020, iTALK; secreted ligand; literature supported; PMID 2018974, 15031111, 15378069, 18710925, 23551977, 26631735, 28277676, 1864844
THBS1 (Thrombospondin-1): listed by CellTalkDB, ConnectomeDB2025, EMBRACE (via LIANA), LRdb, NicheNet v1, NicheNet v2, OmniPath ligrecextra, Ramilowski 2015, connectomeDB2020, iTALK; secreted ligand; literature supported; predicted; stimulation; PMID 2478219, 9169439
VWF (von Willebrand factor): listed by CellTalkDB, ConnectomeDB2025, EMBRACE (via LIANA), LRdb, NicheNet v1, NicheNet v2, OmniPath ligrecextra, Ramilowski 2015, connectomeDB2020, iTALK; secreted ligand; literature supported; stimulation; PMID 31035301, 1737795, 30305279
CALR (Calreticulin): listed by CellTalkDB, EMBRACE (via LIANA), LIANA consensus, LRdb, NicheNet v1, NicheNet v2, OmniPath ligrecextra, Ramilowski 2015, iTALK; literature supported; predicted; PMID 14985176
COL1A2 (Collagen alpha-2(I) chain): listed by CellTalkDB, Cellinker (via LIANA), EMBRACE (via LIANA), LIANA consensus, LRdb, NicheNet v2, OmniPath ligrecextra, Ramilowski 2015, iTALK; literature supported; stimulation; PMID 11359786
VTN (Vitronectin): listed by CellTalkDB, ConnectomeDB2025, EMBRACE (via LIANA), LRdb, NicheNet v1, NicheNet v2, OmniPath ligrecextra, Ramilowski 2015, iTALK; putative; stimulation; PMID 1692034
CD40LG (CD40 ligand): listed by ConnectomeDB2025, NicheNet v2; PMID 11875495, 22461623
COMP (Cartilage oligomeric matrix protein): listed by NicheNet v1, NicheNet v2
L1CAM (Neural cell adhesion molecule L1): listed by ConnectomeDB2025, NicheNet v1; predicted; PMID 9396761
3-Mercaptopropanoic acid: listed by MetaLinksDB; metabolite binding; score 800
CCN1 (CCN family member 1): listed by NicheNet v2
CIB1 (Calcium and integrin-binding protein 1): listed by NicheNet v2
Calcium: listed by MetaLinksDB; metabolite binding; score 984; score 983
Chloride ion: listed by MetaLinksDB; metabolite binding; score 816; score 817
D-Mannose: listed by MetaLinksDB; metabolite binding; score 800
FBLN2 (Fibulin-2): listed by ConnectomeDB2025; PMID 7543056
Glycerol: listed by MetaLinksDB; metabolite binding; score 817
Guanosine triphosphate: listed by MetaLinksDB; metabolite binding; score 910
RELN (Reelin): listed by ConnectomeDB2025; inferred from the human pair; PMID 28943410
Sulfate: listed by MetaLinksDB; metabolite binding; score 800
TNN (Tenascin-N): listed by NicheNet v2
TNR (Tenascin-R): listed by NicheNet v2
TNXB (Tenascin-X): listed by NicheNet v2
beta-Sitostenone: listed by MetaLinksDB; metabolite binding; score 800